NUCLEOTIDE-SUGARS (cpd29423) in ModelSEED biochemistry

Formed in:
- NUCLEOTIDE-SUGARS [outside] <=> NUCLEOTIDE-SUGARS [inside] (rxn29889)